Reaction pattern (SMIRKS) and its reactant and product patterns
[#6:4]-[#7:1]([H])-[#6]([H])=O
[#6:4]-[#7:1]([H])([H])

Rule Formamide > Amine + Formate: [#6:4]-[#7:1]([H])-[#6]([H])=O>>[#6:4]-[#7:1]([H])([H])